MNXR203939: reaction in the MetaNetX namespace

Reaction: (R)-3-Hydroxyoctadecanoyl-[acyl-carrier protein] (MNXM1563595) = trans-octadec-2-enoyl-[acyl-carrier protein] (MNXM1564112) + H2O (WATER)
Not balanced or not checked.
Compounds:
- (R)-3-Hydroxyoctadecanoyl-[acyl-carrier protein] (MNXM1563595; vmhM:3hoctaACP), C29H55N2O9PS*, charge -1, SMILES [*]OP(=O)([O-])OCC(C)(C)C(O)C(=O)NCCC(=O)NCCSC(=O)CC(O)CCCCCCCCCCCCCCC
- trans-octadec-2-enoyl-[acyl-carrier protein] (MNXM1564112; vmhM:toctd2eACP), C29H53N2O8PS*, charge -1, SMILES [*]OP(=O)([O-])OCC(C)(C)C(O)C(=O)NCCC(=O)NCCSC(=O)C=CCCCCCCCCCCCCCCC
- H2O (WATER; mnx:WATER), H2O, charge 0, SMILES [H]O[H]

The same reaction in each source database:
- VMH 3HAD180: (R)-3-Hydroxyoctadecanoyl-[acyl-carrier protein] => Water + trans-octadec-2-enoyl-[acyl-carrier protein]
